Serum TLR2 and TLR9 in Prostate Cancer Patients in Relation to EBV Status
Serum TLR2 and TLR9 in Prostate Cancer Patients in Relation to EBV Status. Dominika Sikora, et al. Int J Mol Sci. 2024 Aug;25(16). PMC11354572, F1

The immune response and TLR signalling pathway [18]

Possible Homo sapiens genes, matched automatically to the figure's text: TLR2, MYD88, TLR7, TLR3, TLR9, MAVS, CGAS, IRF3, IRF7, AIM2, IFI16
